NEK9
Organism: Homo sapiens
Modification: phosphorylation
Protein name: Serine/threonine-protein kinase Nek9

Substrates and sites (the sources may list a subunit or partner of the modifying enzyme):
1. MAP1LC3B: Thr50 [PhosphoSite, SIGNOR; PMID 31857374]
2. NEDD1: Ser377 [PhosphoSite, RLIMS-P, SIGNOR, Sparser; PMID 22818914, 33364979]; Ser384 [PhosphoSite]
3. NEK6: Ser206 [HPRD, KEA, PhosphoNetworks, PhosphoSite, SIGNOR, dbPTM, phosphoELM; PMID 12840024, 19369195, 19690332, 20873783]; Ser240 [HPRD, PhosphoSite, phosphoELM]
4. NEK7: Ser195 [HPRD, KEA, PhosphoNetworks, PhosphoSite, REACH, SIGNOR, Sparser, dbPTM, phosphoELM; PMID 12840024, 18452278, 18691976, 32294979, 19369195]
5. NEK9: Ser29 [HPRD, KEA, PhosphoSite; PMID 17192257, 18691976]; Thr210 [HPRD, KEA, PhosphoSite, SIGNOR, phosphoELM; PMID 11864968, 14660563]; Ser332 [HPRD, KEA, PhosphoSite, phosphoELM; PMID 17192257, 18691976]; Thr333 [HPRD, KEA, PhosphoSite, phosphoELM; PMID 17192257, 18669648, 18767875, 19413330, 20068231]; Thr335 [HPRD, KEA, PhosphoSite; PMID 17192257]; Thr358 [HPRD, KEA, PhosphoSite, phosphoELM; PMID 17192257]; Ser735 [HPRD, KEA, PhosphoSite; PMID 17192257, 18691976]; Ser868 [HPRD, KEA, PhosphoSite, phosphoELM; PMID 17192257, 18669648, 18691976, 19651622, 20068231]; Thr886 [HPRD, KEA, PhosphoSite; PMID 17192257, 18691976]; Ser944 [HPRD, PhosphoSite, RLIMS-P, SIGNOR; PMID 21454704, 23482567]